MNXR109105: S-adenosyl-L-methionine:L-methionine S-methyltransferase

Reaction: S-adenosyl-L-homocysteine + Se-methyl-L-selenomethionine = S-adenosyl-L-methionine + L-selenomethionine
Mass and charge balanced.
Compounds:
- S-adenosyl-L-homocysteine (MNXM1102167; chebi:57856), C14H20N6O5S, charge 0, SMILES NC1=NC=NC2=C1N=CN2[C@@H]1O[C@H](CSCC[C@H]([NH3+])C(=O)[O-])[C@@H](O)[C@H]1O
- Se-methyl-L-selenomethionine (MNXM81721; chebi:28513), C6H14NO2Se, charge 1, SMILES C[Se+](C)CC[C@H](N)C(=O)O
- S-adenosyl-L-methionine (MNXM1363767; chebi:59789), C15H23N6O5S, charge 1, SMILES C[S+](CC[C@H]([NH3+])C(=O)[O-])C[C@H]1O[C@@H](N2C=NC3=C2N=CN=C3N)[C@H](O)[C@@H]1O
- L-selenomethionine (MNXM1676; chebi:62621), C5H11NO2Se, charge 0, SMILES C[Se]CC[C@H]([NH3+])C(=O)[O-]
EC numbers: 2.1.1.12 (methionine S-methyltransferase)

The same reaction in each source database:
- KEGG R04772 (S-adenosyl-L-methionine:L-methionine S-methyltransferase): S-Adenosyl-L-methionine + L-Selenomethionine <=> S-Adenosyl-L-homocysteine + Se-Methylselenomethionine
- MetaCyc RXN-11062: S-adenosyl-L-methionine + L-selenomethionine => S-adenosyl-L-homocysteine + Se-methyl-Se-L-methionine
- ModelSEED rxn03265 (S-Adenosyl-L-methionine:L-methionine S-methyltransferase; R04772): S-Adenosyl-L-methionine + Selenomethionine = S-Adenosyl-homocysteine + Se-Methylselenomethionine
